# ykoK regulon

Organism: Bacillus clausii KSM-K16
Source: RegPrecise 3
Regulator type: RNA regulatory element
Size: 1 genes in 1 operons
Method: comparative genomics reconstruction; positions are relative to the first gene's start codon

Regulated operons:
Operon mgtE
  Element: ATATATTCCTCGTTA... at -378 (score 131.9)
  mgtE (ABC0737): Magnesium transporter

Biological process: Magnesium homeostasis
Effector: Magnesium ion, (Mg2+)
Regulator family: RF00380
Regulog: ykoK - Bacillales
